Inner membrane protein YdjM (ydjM, b1728, UniProt P64481)

Organism: Escherichia coli K-12 MG1655
General function: SOS response

Gene Ontology
Function: cellular response to DNA damage stimulus; integral component of membrane; plasma membrane; SOS response